# IL12A (interleukin 12A)

Organism: Homo sapiens
Source: CollecTRI2
Regulator class: other regulator or complex
Content: signed links from curated resources and from text mining of abstracts (ExTRI2); counts in brackets are statements of an increase or a decrease

Activated targets (1):
- IFNG (interferon gamma): SIGNOR (4 up, 0 down); PMID 10653850
